MNXR195953: 12-deoxyaklanonic-acid:oxygen oxidoreductase

Reaction: aklanonate + 2 H(+) + H2O = 12-Deoxyaklanonic acid + O2
Mass and charge balanced.
Compounds:
- aklanonate (MNXM1370806; chebi:77987), C21H14O8, charge -2, SMILES CCC(=O)CC(=O)C1=C(CC(=O)[O-])C=C2C(=O)C3=C(C(=O)C2=C1O)C([O-])=CC=C3
- H(+) (MNXM1; mnx:PROTON), H, charge 1, SMILES [H+]
- H2O (WATER; mnx:WATER), H2O, charge 0, SMILES [H]O[H]
- 12-Deoxyaklanonic acid (MNXM1372264; chebi:31054), C21H18O7, charge 0, SMILES CCC(=O)CC(=O)C1=C(O)C2=C(C=C1CC(=O)O)CC1=CC=CC(O)=C1C2=O
- O2 (MNXM735438; chebi:15379), O2, charge 0, SMILES O=O
EC numbers: 1.13.12; 1.13.12.-

The same reaction in each source database:
- KEGG R06679 (12-deoxyaklanonic-acid:oxygen oxidoreductase): 12-Deoxyaklanonic acid + Oxygen <=> Aklanonate + H2O
- MetaCyc RXN-14854 (Tcm F1 monooxygenase): 12-deoxyaklanoate + dioxygen => aklanonate + H2O
